MNXR168068: reaction in the MetaNetX namespace

Reaction: (3R)-hydroxyoctanoyl-[ACP] = (2E)-octenoyl-[ACP] + H2O
Not balanced or not checked.
Compounds:
- (3R)-hydroxyoctanoyl-[ACP] (MNXM1091245; rheaG:9634)
- (2E)-octenoyl-[ACP] (MNXM1091246; rheaG:9635)
- H2O (WATER; mnx:WATER), H2O, charge 0, SMILES [H]O[H]

The same reaction in each source database:
- Rhea 41844: (3R)-hydroxyoctanoyl-[ACP] = (2E)-octenoyl-[ACP] + H2O
